dTDP-3-N-methylamino-4-oxo-2,3,6-trideoxy-alpha-D-glucose (cpd34850) in ModelSEED biochemistry

formula C17H26N3O13P2, charge -1, mass 542.352; SMILES C[NH2+][C@@H]1C[C@@H](OP(=O)([O-])OP(=O)([O-])OC[C@H]2O[C@@H](n3cc(C)c(=O)[nH]c3=O)C[C@@H]2O)O[C@H](C)C1=O; InChIKey ZWOGLOUQFOXSFD-BUCHIQEDSA-M

MetaCyc CPD-14680

Formed in:
- S-Adenosyl-L-methionine + dTDP-3-amino-2,3,6-trideoxy-D-threo-hexopyranos-4-ulose <=> S-Adenosyl-homocysteine + H+ + dTDP-3-N-methylamino-4-oxo-2,3,6-trideoxy-alpha-D-glucose (rxn41486)
Consumed in:
- S-Adenosyl-L-methionine + dTDP-3-N-methylamino-4-oxo-2,3,6-trideoxy-alpha-D-glucose <=> S-Adenosyl-homocysteine + H+ + dTDP-3-N,N-dimethylamino-4-oxo-2,3,6-trideoxy-alpha-D-glucose (rxn42670)